# CLS, cardiolipin synthase (Drosophila melanogaster)

Lipid-related gene in the LIPID MAPS Proteome Database (LMP009115). Gene ID 43104. UniProt Q8MZC4.

Synonyms: CG4774; Dmel\CG4774
Map Location: 96E10-96E10
Catalytic Activity: 2 Phosphatidylglycerol = diphosphatidylglycerol + glycerol.
Function: Catalyzes the reversible phosphatidyl group transfer from one phosphatidylglycerol molecule to another to form cardiolipin (CL) (diphosphatidylglycerol) and glycerol.
Similarity: Belongs to the CDP-alcohol phosphatidyltransferase class-I family.
Subcellular Location: Mitochondrion inner membrane ; Multi-pass membrane protein .
GO function: cardiolipin synthase activity (IDA)
GO process: ATP biosynthetic process (IDA); mitochondrial membrane organization (IDA); phospholipid biosynthetic process (IEA)
GO component: integral component of membrane (IEA); mitochondrial inner membrane (IEA)
Domains: CDP-alcohol phosphatidyltransferase